Nitric oxide synthase, endothelial NOS3 (Nitric oxide synthase, endothelial, NOS3, UniProt P29474)

Organism: Homo sapiens
EC: 1.14.13.39

Function:
Produces nitric oxide (NO) which is implicated in vascular smooth muscle relaxation through a cGMP-mediated signal transduction pathway. NO mediates vascular endothelial growth factor (VEGF)-induced angiogenesis in coronary vessels and promotes blood clotting through the activation of platelets. Isoform eNOS13C: Lacks eNOS activity, dominant-negative form that may down-regulate eNOS activity by forming heterodimers with isoform 1.

Reactions it takes part in:
cAMP-dependent protein kinase catalytic subunit alpha  PRKACA => Nitric oxide synthase, endothelial NOS3
Nitric oxide synthase, endothelial NOS3 => Nitric oxide

Regulation:
cAMP-dependent protein kinase catalytic subunit alpha  PRKACA activates (+) Nitric oxide synthase, endothelial NOS3